Klhl41 (MGI:MGI:2683854)
Organism: Mus musculus
Type: Gene Ontology causal activity model

Annotated activities:
- Klhl41 acts causally upstream of or within regulation of skeletal muscle cell differentiation [PMID 22562206]
Other statements:
- Klhl41 (located in M band (part of skeletal muscle tissue)) [PMID 22562206]